# naphthyl-2-methylsuccinate synthase alpha subunit
KEGG ortholog K01670
Symbol: nmsA
EC: 4.1.99.-

Reactions catalysed:
- 2-Methylnaphthalene + Fumarate <=> 2-Naphtylmethylsuccinic acid (R06903)

Pathways:
- Naphthalene degradation (map00626)
- Microbial metabolism in diverse environments (map01120)
- Degradation of aromatic compounds (map01220)

References:
- Selesi D et al. Combined genomic and proteomic approaches identify gene clusters involved in anaerobic 2-methylnaphthalene degradation in the sulfate-reducing enrichment culture N47. J Bacteriol 192:295-306 (2010) doi:10.1128/JB.00874-09
